Target: IL19
Organism: Homo sapiens
Identifier: Q9UHD0
Protein name: Interleukin-19

Regulation collected from pathway and interaction resources:
Signalling regulators without a cited paper, each activates IL19: IL12B, IL12RB1, IL23A, IL23R, JAK2, TNF, TYK2 [Wang]
STAT6 (Signal transducer and activator of transcription 6) induces transcription of IL19 [CytReg; PMID 18539194, 24943510]
AR (Androgen receptor) regulates transcription of IL19 [HTRIdb; PMID 20610535]
CTCF (Transcriptional repressor CTCF) induces transcription of IL19 [DoRothEA-A, ORegAnno, PAZAR, DoRothEA confidence A; PMID 22951020]
ETV6 (Transcription factor ETV6) induces transcription of IL19 [CytReg; PMID 19299558]
FOXP3 (Forkhead box protein P3) regulates transcription of IL19 [HTRIdb; PMID 20554955]
RELA (Transcription factor p65) induces transcription of IL19 [CytReg; PMID 18539194]

Intercellular roles and location: ecm, extracellular, intracellular, ligand, secreted
SignaLink pathways: JAK/STAT